EC 2.1.2.3, phosphoribosylaminoimidazolecarboxamide formyltransferase (SABIO-RK enzyme)
Other names: 10-formyltetrahydrofolate:5'-phosphoribosyl-5-amino-4-imidazole-carboxamide N-formyltransferase; 5-amino-4-imidazolecarboxamide ribonucleotide transformylase; AICAR transformylase; 10-formyltetrahydrofolate:5'-phosphoribosyl-5-amino-4-imidazolecarboxamide formyltransferase; 5'-phosphoribosyl-5-amino-4-imidazolecarboxamide formyltransferase; 5-amino-1-ribosyl-4-imidazolecarboxamide 5'-phosphate transformylase; 5-amino-4-imidazolecarboxamide ribotide transformylase; AICAR formyltransferase; aminoimidazolecarboxamide ribonucleotide transformylase
Class: Transferases > Transferring one-carbon groups > Hydroxymethyl-, formyl- and related transferases

Reactions measured:
- 10-Formyltetrahydrofolate + 1-(5'-Phosphoribosyl)-5-amino-4-imidazolecarboxamide <-> 5,6,7,8-Tetrahydrofolate + 1-(5'-Phosphoribosyl)-5-formamido-4-imidazolecarboxamide